CHD4
Organism: Homo sapiens

Complexes listed under this subunit:
CHD4, BRD3 [PDB; PDB:6bgg]
CHD4 x4 [PDB; PDB:8d4y, PDB:6q3m]
ChAHP: CBX1, CBX3, CHD4, ADNP [SIGNOR]